Biotin biosynthesis in Salmonella choleraesuis (strain SC-B67)

Class: Cofactor biosynthesis

Member: 8-amino-7-oxononanoate synthase, gene bioF (SCH_0793), UniProt Q57RG2, EC 2.3.1.47
  6-carboxyhexanoyl-[ACP] + L-alanine + H(+) = (8S)-8-amino-7-oxononanoate + holo-[ACP] + CO2 [RHEA:42288]
  Cofactors: pyridoxal 5'-phosphate
  Evidence for the pathway: by sequence model
Member: Pimeloyl-[acyl-carrier protein] methyl ester esterase, gene bioH (SCH_3441), UniProt Q57IW5, EC 3.1.1.85
  6-carboxyhexanoyl-[ACP] methyl ester + H2O = 6-carboxyhexanoyl-[ACP] + methanol + H(+) [RHEA:42700]
  Location: Cytoplasm
  Evidence for the pathway: by sequence model

Sub-pathway: biotin from 7,8-diaminononanoate
Step 2 of 2: Biotin synthase, gene bioB (SCH_0792), UniProt Q57RG3, EC 2.8.1.6
  (4R,5S)-dethiobiotin + (sulfur carrier)-SH + 2 reduced [2Fe-2S]-[ferredoxin] + 2 S-adenosyl-L-methionine = (sulfur carrier)-H + biotin + 2 5'-deoxyadenosine + 2 L-methionine + 2 oxidized [2Fe-2S]-[ferredoxin] [RHEA:22060]
  Cofactors: [4Fe-4S] cluster, [2Fe-2S] cluster
  Function: Catalyzes the conversion of dethiobiotin (DTB) to biotin by the insertion of a sulfur atom into dethiobiotin via a radical-based mechanism.
  Evidence for the pathway: by sequence model
